EGR1: innate immunity interactions (part 1 of 2)
Curated in InnateDB. Organism: Homo sapiens.

- ABCC12 interacts with EGR1 (physical association; ABCC12 dna). chromatin immunoprecipitation assay, prostate cancer cell line, PMID 19032775
- ABHD2 interacts with EGR1 (physical association; ABHD2 dna). chromatin immunoprecipitation assay, monocyte, peripheral blood, PMID 19374776
- ABLIM2 interacts with EGR1 (physical association; ABLIM2 dna). chromatin immunoprecipitation assay, lymphocyte, chronic myeloid leukemia cell line, PMID 20690147
- AFF1 interacts with EGR1 (physical association; AFF1 dna). chromatin immunoprecipitation array, monocyte, peripheral blood, PMID 19374776
- AGXT2 interacts with EGR1 (physical association; AGXT2 dna). chromatin immunoprecipitation assay, prostate cancer cell line, PMID 19032775
- AKAP9 interacts with EGR1 (physical association; AKAP9 dna). chromatin immunoprecipitation assay, prostate cancer cell line, PMID 19032775
- AKT1 interacts with EGR1 (physical association; AKT1 dna). chromatin immunoprecipitation array, monocyte, peripheral blood, PMID 19374776
- ALKBH1 interacts with EGR1 (physical association; ALKBH1 dna). chromatin immunoprecipitation assay, prostate cancer cell line, PMID 19032775
- ANKRD7 interacts with EGR1 (physical association; ANKRD7 dna). chromatin immunoprecipitation assay, prostate cancer cell line, PMID 19032775
- ANP32D interacts with EGR1 (physical association; ANP32D dna). chromatin immunoprecipitation assay, prostate cancer cell line, PMID 19032775
- APBA2 interacts with EGR1 (physical association; APBA2 dna). chromatin immunoprecipitation assay, prostate cancer cell line, PMID 19032775
- APOL4 interacts with EGR1 (physical association; APOL4 dna). chromatin immunoprecipitation assay, prostate cancer cell line, PMID 19032775
- ARL4A interacts with EGR1 (physical association; ARL4A dna). chromatin immunoprecipitation assay, monocyte, peripheral blood, PMID 19374776
- ART4 interacts with EGR1 (physical association; ART4 dna). chromatin immunoprecipitation assay, prostate cancer cell line, PMID 19032775
- ATAD2 interacts with EGR1 (physical association; ATAD2 dna). chromatin immunoprecipitation assay, monocyte, peripheral blood, PMID 19374776
- ATF4 interacts with EGR1 (physical association; ATF4 dna). chromatin immunoprecipitation array, monocyte, peripheral blood, PMID 19374776
- ATG12 interacts with EGR1 (physical association; ATG12 dna). chromatin immunoprecipitation assay, prostate cancer cell line, PMID 19032775
- BAALC interacts with EGR1 (physical association; BAALC dna). chromatin immunoprecipitation array, monocyte, peripheral blood, PMID 19374776
- BAZ2A interacts with EGR1 (physical association; BAZ2A dna). chromatin immunoprecipitation assay, prostate cancer cell line, PMID 19032775
- BCL2L14 interacts with EGR1 (physical association; BCL2L14 dna). chromatin immunoprecipitation assay, prostate cancer cell line, PMID 19032775
- BLK interacts with EGR1 (transcriptional regulation; BLK dna). chromatin immunoprecipitation assay, prostate cancer cell line, PMID 19032775
- BMF interacts with EGR1 (physical association; BMF dna). chromatin immunoprecipitation assay, prostate cancer cell line, PMID 19032775
- BMP4 interacts with EGR1 (physical association; BMP4 dna). chromatin immunoprecipitation assay, prostate cancer cell line, PMID 19032775
- C1GALT1 interacts with EGR1 (physical association; C1GALT1 dna). chromatin immunoprecipitation assay, prostate cancer cell line, PMID 19032775
- C4orf6 interacts with EGR1 (physical association; C4orf6 dna). chromatin immunoprecipitation assay, prostate cancer cell line, PMID 19032775
- CALR interacts with EGR1 (physical association; CALR dna). chromatin immunoprecipitation array, monocyte, peripheral blood, PMID 19374776
- CAMLG interacts with EGR1 (physical association; CAMLG dna). chromatin immunoprecipitation array, monocyte, peripheral blood, PMID 19374776
- CCDC94 interacts with EGR1 (physical association; CCDC94 dna). chromatin immunoprecipitation assay, prostate cancer cell line, PMID 19032775
- CCKBR interacts with EGR1 (physical association; CCKBR dna). chromatin immunoprecipitation assay, prostate cancer cell line, PMID 19032775
- CD44 interacts with EGR1 (physical association; EGR1 dna, CD44 dna). electrophoretic mobility supershift assay, melanocyte, PMID 20357818
- CD68 interacts with EGR1 (physical association; CD68 dna). chromatin immunoprecipitation assay, lymphocyte, chronic myeloid leukemia cell line, PMID 20690147
- CD9 interacts with EGR1 (physical association; CD9 dna). chromatin immunoprecipitation assay, lymphocyte, chronic myeloid leukemia cell line, PMID 20690147
- CDCA2 interacts with EGR1 (physical association; CDCA2 dna). chromatin immunoprecipitation assay, monocyte, peripheral blood, PMID 19374776
- CDH16 interacts with EGR1 (physical association; CDH16 dna). chromatin immunoprecipitation assay, lymphocyte, chronic myeloid leukemia cell line, PMID 20690147
- CDH3 interacts with EGR1 (physical association; CDH3 dna). chromatin immunoprecipitation assay, prostate cancer cell line, PMID 19032775
- CDH5 interacts with EGR1 (physical association; CDH5 dna). chromatin immunoprecipitation assay, melanoma cell line, PMID 18988806
- CDK2 interacts with EGR1 (physical association; CDK2 dna). chromatin immunoprecipitation assay, prostate cancer cell line, PMID 19032775
- CDK4 interacts with EGR1 (physical association; CDK4 dna). chromatin immunoprecipitation array, monocyte, peripheral blood, PMID 19374776
- CDK5R1 interacts with EGR1 (physical association; EGR1 dna, CDK5R1 dna). electrophoretic mobility supershift assay, myeloblast, promyelocytic leukemia cell line, PMID 15289351
- CDK6 interacts with EGR1 (physical association; CDK6 dna). chromatin immunoprecipitation array, monocyte, peripheral blood, PMID 19374776
- CDK8 interacts with EGR1 (physical association; CDK8 dna). chromatin immunoprecipitation assay, prostate cancer cell line, PMID 19032775
- CDKN1B interacts with EGR1 (physical association; CDKN1B dna). chromatin immunoprecipitation assay, prostate cancer cell line, PMID 19032775
- CDKN3 interacts with EGR1 (physical association; CDKN3 dna). chromatin immunoprecipitation assay, monocyte, peripheral blood, PMID 19374776
- CGREF1 interacts with EGR1 (physical association; CGREF1 dna). chromatin immunoprecipitation assay, prostate cancer cell line, PMID 19032775
- CHD1 interacts with EGR1 (physical association; CHD1 dna). chromatin immunoprecipitation assay, prostate cancer cell line, PMID 19032775
- CHMP2B interacts with EGR1 (physical association; CHMP2B dna). chromatin immunoprecipitation assay, prostate cancer cell line, PMID 19032775
- CHRNA2 interacts with EGR1 (physical association; CHRNA2 dna). chromatin immunoprecipitation assay, prostate cancer cell line, PMID 19032775
- CLDN3 interacts with EGR1 (physical association; CLDN3 dna). chromatin immunoprecipitation assay, prostate cancer cell line, PMID 19032775
- CMA1 interacts with EGR1 (physical association; CMA1 dna). chromatin immunoprecipitation assay, prostate cancer cell line, PMID 19032775
- CPNE6 interacts with EGR1 (physical association; CPNE6 dna). chromatin immunoprecipitation assay, prostate cancer cell line, PMID 19032775
- CREBBP interacts with EGR1 (physical association; EGR1 dna, CREBBP dna). chromatin immunoprecipitation assay, epithelial cell, prostate cancer cell line, PMID 15225550
- CRYM interacts with EGR1 (physical association; CRYM dna). chromatin immunoprecipitation assay, prostate cancer cell line, PMID 19032775
- CSF3 interacts with EGR1 (physical association; CSF3 dna). chromatin immunoprecipitation assay, prostate cancer cell line, PMID 19032775
- CSTB interacts with EGR1 (physical association; CSTB dna). chromatin immunoprecipitation assay, prostate cancer cell line, PMID 19032775
- CTRL interacts with EGR1 (physical association; CTRL dna). chromatin immunoprecipitation assay, prostate cancer cell line, PMID 19032775
- CXCL9 interacts with EGR1 (physical association; CXCL9 dna). chromatin immunoprecipitation assay, prostate cancer cell line, PMID 19032775
- CYP4F11 interacts with EGR1 (physical association; CYP4F11 dna). chromatin immunoprecipitation assay, prostate cancer cell line, PMID 19032775
- CYP51A1 interacts with EGR1 (physical association; CYP51A1 dna). chromatin immunoprecipitation assay, monocyte, peripheral blood, PMID 19374776
- Complex of 3 interactors (physical association; EGR1 dna). pull down, T cell, T-lymphocyte cell line, PMID 12560487
- Complex of 4 interactors (physical association; EGR1 dna). anti tag coimmunoprecipitation, epithelial cell, embryonic kidney cell line, PMID 15225550
- Complex of 4 interactors (physical association; EGR1 dna, IL4 dna). electrophoretic mobility supershift assay, T cell, T-lymphocyte cell line, PMID 19915002
- DMRT1 interacts with EGR1 (physical association; DMRT1 dna). chromatin immunoprecipitation assay, prostate cancer cell line, PMID 19032775
- DMTF1 interacts with EGR1 (physical association; DMTF1 dna). chromatin immunoprecipitation array, monocyte, peripheral blood, PMID 19374776
- DNMT3A interacts with EGR1 (physical association; DNMT3A dna). chromatin immunoprecipitation assay, prostate cancer cell line, PMID 19032775
- DPY19L2 interacts with EGR1 (physical association; DPY19L2 dna). chromatin immunoprecipitation assay, prostate cancer cell line, PMID 19032775
- DVL2 interacts with EGR1 (physical association; DVL2 dna). chromatin immunoprecipitation assay, prostate cancer cell line, PMID 19032775
- DYNC1I1 interacts with EGR1 (physical association; DYNC1I1 dna). chromatin immunoprecipitation assay, prostate cancer cell line, PMID 19032775
- DYRK2 interacts with EGR1 (transcriptional regulation; DYRK2 dna). chromatin immunoprecipitation assay, prostate cancer cell line, PMID 19032775
- E2F5 interacts with EGR1 (physical association; E2F5 dna). chromatin immunoprecipitation assay, lymphocyte, chronic myeloid leukemia cell line, PMID 20690147
- EFCAB6 interacts with EGR1 (physical association; EFCAB6 dna). chromatin immunoprecipitation assay, prostate cancer cell line, PMID 19032775
- EGFR interacts with EGR1 (transcriptional regulation; EGFR dna). chromatin immunoprecipitation assay, prostate cancer cell line, PMID 19032775
- EGR1 interacts with ABCA1 (physical association; ABCA1 dna). chromatin immunoprecipitation assay, monocyte, peripheral blood, PMID 19374776
- EGR1 interacts with ABL1 (physical association; ABL1 dna). chromatin immunoprecipitation array, monocyte, peripheral blood, PMID 19374776
- EGR1 interacts with ACAD9 (physical association; ACAD9 dna). chromatin immunoprecipitation assay, monocyte, peripheral blood, PMID 19374776
- EGR1 interacts with ADAR (physical association; ADAR dna). chromatin immunoprecipitation assay, prostate cancer cell line, PMID 19032775
- EGR1 interacts with ADK (physical association; ADK dna). chromatin immunoprecipitation assay, prostate cancer cell line, PMID 19032775
- EGR1 interacts with AGL (physical association; AGL dna). chromatin immunoprecipitation assay, monocyte, peripheral blood, PMID 19374776
- EGR1 interacts with AHI1 (physical association; AHI1 dna). chromatin immunoprecipitation array, monocyte, peripheral blood, PMID 19374776
- EGR1 interacts with AR (physical association; EGR1 dna). anti bait coimmunoprecipitation, epithelial cell, prostate cancer cell line, PMID 12890669
- EGR1 interacts with ARRB1 (physical association; ARRB1 dna). chromatin immunoprecipitation assay, lymphocyte, chronic myeloid leukemia cell line, PMID 20690147
- EGR1 interacts with ASH1L (physical association; ASH1L dna). chromatin immunoprecipitation assay, prostate cancer cell line, PMID 19032775
- EGR1 interacts with ATP5H (physical association; ATP5H dna). chromatin immunoprecipitation assay, prostate cancer cell line, PMID 19032775
- EGR1 interacts with BAX (physical association; BAX dna). chromatin immunoprecipitation assay, lymphocyte, chronic myeloid leukemia cell line, PMID 20690147
- EGR1 interacts with BAX (transcriptional regulation; EGR1 dna, BAX dna). electrophoretic mobility supershift assay, epithelial cell, prostate cancer cell line, PMID 19137013; chromatin immunoprecipitation assay, epithelial cell, prostate adenocarcinoma cell, PMID 19137013
- EGR1 interacts with BBC3 (physical association; BBC3 dna). chromatin immunoprecipitation assay, prostate cancer cell line, PMID 19032775
- EGR1 interacts with BCL9L (physical association; BCL9L dna). chromatin immunoprecipitation assay, lymphocyte, chronic myeloid leukemia cell line, PMID 20690147
- EGR1 interacts with BCLAF1 (physical association; BCLAF1 dna). chromatin immunoprecipitation assay, monocyte, peripheral blood, PMID 19374776
- EGR1 interacts with BLZF1 (physical association; BLZF1 dna). chromatin immunoprecipitation assay, prostate cancer cell line, PMID 19032775
- EGR1 interacts with BMI1 (physical association; EGR1 dna). chromatin immunoprecipitation assay, epithelial cell, embryonic kidney cell line, PMID 18519690
- EGR1 interacts with BMP6 (physical association; BMP6 dna). chromatin immunoprecipitation assay, lymphocyte, chronic myeloid leukemia cell line, PMID 20690147
- EGR1 interacts with BRCA1 (physical association; BRCA1 dna). chromatin immunoprecipitation array, monocyte, peripheral blood, PMID 19374776
- EGR1 interacts with C1QB (physical association; C1QB dna). chromatin immunoprecipitation assay, prostate cancer cell line, PMID 19032775
- EGR1 interacts with C1QTNF2 (physical association; C1QTNF2 dna). chromatin immunoprecipitation assay, prostate cancer cell line, PMID 19032775
- EGR1 interacts with C1orf21 (physical association; C1orf21 dna). chromatin immunoprecipitation assay, prostate cancer cell line, PMID 19032775
- EGR1 interacts with C22orf46 (physical association; C22orf46 dna). chromatin immunoprecipitation assay, prostate cancer cell line, PMID 19032775
- EGR1 interacts with C9orf3 (physical association; C9orf3 dna). chromatin immunoprecipitation assay, lymphocyte, chronic myeloid leukemia cell line, PMID 20690147
- EGR1 interacts with CAMK1G (physical association; CAMK1G dna). chromatin immunoprecipitation assay, prostate cancer cell line, PMID 19032775
- EGR1 interacts with CAMSAP1 (physical association; CAMSAP1 dna). chromatin immunoprecipitation assay, prostate cancer cell line, PMID 19032775
- EGR1 interacts with CASP1 (physical association; CASP1 dna). chromatin immunoprecipitation assay, prostate cancer cell line, PMID 19032775
- EGR1 interacts with CASP7 (transcriptional regulation; CASP7 dna). chromatin immunoprecipitation assay, prostate cancer cell line, PMID 19032775
- EGR1 interacts with CBL (physical association; CBL dna). chromatin immunoprecipitation array, monocyte, peripheral blood, PMID 19374776
- EGR1 interacts with CBX4 (physical association; CBX4 dna). chromatin immunoprecipitation assay, prostate cancer cell line, PMID 19032775
- EGR1 interacts with CCDC28B (physical association; CCDC28B dna). chromatin immunoprecipitation assay, prostate cancer cell line, PMID 19032775
- EGR1 interacts with CCDC47 (physical association; CCDC47 dna). chromatin immunoprecipitation assay, prostate cancer cell line, PMID 19032775
- EGR1 interacts with CD164 (physical association; CD164 dna). chromatin immunoprecipitation assay, monocyte, peripheral blood, PMID 19374776
- EGR1 interacts with CD1E (physical association; CD1E dna). chromatin immunoprecipitation assay, prostate cancer cell line, PMID 19032775
- EGR1 interacts with CD40LG (physical association; CD40LG dna). electrophoretic mobility supershift assay, T cell, T-lymphocyte cell line, PMID 16393964; chromatin immunoprecipitation assays, T cell, peripheral blood, PMID 16393964; chromatin immunoprecipitation assay, prostate cancer cell line, PMID 19032775
- EGR1 interacts with CDKN1A (physical association; EGR1 dna, CDKN1A dna). chromatin immunoprecipitation assay, lymphocyte, chronic myeloid leukemia cell line, PMID 12890669
- EGR1 interacts with CITED4 (physical association; CITED4 dna). chromatin immunoprecipitation assay, prostate cancer cell line, PMID 19032775
- EGR1 interacts with CLDN1 (physical association; CLDN1 dna). chromatin immunoprecipitation assay, prostate cancer cell line, PMID 19032775
- EGR1 interacts with CLK4 (physical association; CLK4 dna). chromatin immunoprecipitation assay, monocyte, peripheral blood, PMID 19374776
- EGR1 interacts with CLPS (physical association; CLPS dna). chromatin immunoprecipitation assay, prostate cancer cell line, PMID 19032775
- EGR1 interacts with CLSPN (physical association; CLSPN dna). chromatin immunoprecipitation assay, monocyte, peripheral blood, PMID 19374776
- EGR1 interacts with CNBP (physical association; CNBP dna). chromatin immunoprecipitation assay, monocyte, peripheral blood, PMID 19374776
- EGR1 interacts with CNOT2 (physical association; CNOT2 dna). chromatin immunoprecipitation assay, prostate cancer cell line, PMID 19032775
- EGR1 interacts with CNPY3 (physical association; CNPY3 dna). chromatin immunoprecipitation assay, monocyte, peripheral blood, PMID 19374776
- EGR1 interacts with COL16A1 (physical association; COL16A1 dna). chromatin immunoprecipitation assay, lymphocyte, chronic myeloid leukemia cell line, PMID 20690147
- EGR1 interacts with COPZ2 (physical association; COPZ2 dna). chromatin immunoprecipitation assay, lymphocyte, chronic myeloid leukemia cell line, PMID 20690147
- EGR1 interacts with CREB1 (physical association; EGR1 dna). unspecified method, PMID 8704240; unspecified method, PMID 15640148; chromatin immunoprecipitation assay, lymphocyte, chronic myeloid leukemia cell line, PMID 18160048
- EGR1 interacts with CREB3 (physical association; CREB3 dna). chromatin immunoprecipitation assay, lymphocyte, chronic myeloid leukemia cell line, PMID 20690147
- EGR1 interacts with CRTAM (physical association; CRTAM dna). chromatin immunoprecipitation assay, prostate cancer cell line, PMID 19032775
- EGR1 interacts with CRYGA (physical association; CRYGA dna). chromatin immunoprecipitation assay, prostate cancer cell line, PMID 19032775
- EGR1 interacts with CYSLTR1 (physical association; CYSLTR1 dna). chromatin immunoprecipitation assay, prostate cancer cell line, PMID 19032775
- EGR1 interacts with Cd40lg (physical association; Cd40lg dna). electrophoretic mobility supershift assay, T cell, T-lymphocyte cell line, PMID 11254715
- EGR1 interacts with DAPK1 (physical association; DAPK1 dna). chromatin immunoprecipitation array, monocyte, peripheral blood, PMID 19374776
- EGR1 interacts with DCTN4 (physical association; DCTN4 dna). chromatin immunoprecipitation assay, prostate cancer cell line, PMID 19032775
- EGR1 interacts with DDX10 (physical association; DDX10 dna). chromatin immunoprecipitation array, monocyte, peripheral blood, PMID 19374776
- EGR1 interacts with DEGS1 (physical association; DEGS1 dna). chromatin immunoprecipitation assay, prostate cancer cell line, PMID 19032775
- EGR1 interacts with DNM1 (physical association; DNM1 dna). chromatin immunoprecipitation assay, lymphocyte, chronic myeloid leukemia cell line, PMID 20690147
- EGR1 interacts with DYDC2 (physical association; DYDC2 dna). chromatin immunoprecipitation assay, prostate cancer cell line, PMID 19032775
- EGR1 interacts with EGR2 (physical association; EGR2 dna). chromatin immunoprecipitation assay, monocyte, peripheral blood, PMID 19374776
- EGR1 interacts with EGR2 (transcriptional regulation; EGR2 dna). chromatin immunoprecipitation assay, prostate cancer cell line, PMID 19032775
- EGR1 interacts with EN1 (physical association; EN1 dna). chromatin immunoprecipitation assay, prostate cancer cell line, PMID 19032775
- EGR1 interacts with ENG (physical association; ENG dna). chromatin immunoprecipitation assay, lymphocyte, chronic myeloid leukemia cell line, PMID 20690147
- EGR1 interacts with EPHB1 (physical association; EPHB1 dna). chromatin immunoprecipitation assay, prostate cancer cell line, PMID 19032775
- EGR1 interacts with ERLIN1 (physical association; ERLIN1 dna). chromatin immunoprecipitation assay, lymphocyte, chronic myeloid leukemia cell line, PMID 20690147
- EGR1 interacts with ETF1 (physical association; ETF1 dna). chromatin immunoprecipitation assay, lymphocyte, chronic myeloid leukemia cell line, PMID 20690147
- EGR1 interacts with ETNK2 (physical association; ETNK2 dna). chromatin immunoprecipitation assay, prostate cancer cell line, PMID 19032775
- EGR1 interacts with ETV5 (physical association; ETV5 dna). chromatin immunoprecipitation array, monocyte, peripheral blood, PMID 19374776
- EGR1 interacts with FAM123B (physical association; FAM123B dna). chromatin immunoprecipitation array, monocyte, peripheral blood, PMID 19374776
- EGR1 interacts with FAM36A (physical association; FAM36A dna). chromatin immunoprecipitation assay, prostate cancer cell line, PMID 19032775
- EGR1 interacts with FAS (physical association; FAS dna). chromatin immunoprecipitation array, monocyte, peripheral blood, PMID 19374776
- EGR1 interacts with FASLG (physical association; FASLG dna). unspecified method, PMID 10508276; chromatin immunoprecipitation assay, prostate cancer cell line, PMID 19032775
- EGR1 interacts with FKBP5 (physical association; FKBP5 dna). chromatin immunoprecipitation array, monocyte, peripheral blood, PMID 19374776
- EGR1 interacts with FOXA3 (physical association; FOXA3 dna). chromatin immunoprecipitation assay, lymphocyte, chronic myeloid leukemia cell line, PMID 20690147
- EGR1 interacts with FOXF2 (physical association; FOXF2 dna). chromatin immunoprecipitation assay, lymphocyte, chronic myeloid leukemia cell line, PMID 20690147
- EGR1 interacts with FUT1 (physical association; FUT1 dna). chromatin immunoprecipitation array, monocyte, peripheral blood, PMID 19374776
- EGR1 interacts with Fli1 (physical association; EGR1 dna). electrophoretic mobility supershift assay, myeloid progenitor cell, leukemia cell line, PMID 10806199
- EGR1 interacts with GBA2 (physical association; GBA2 dna). chromatin immunoprecipitation assay, prostate cancer cell line, PMID 19032775
- EGR1 interacts with GBP2 (physical association; GBP2 dna). chromatin immunoprecipitation assay, prostate cancer cell line, PMID 19032775
- EGR1 interacts with GCLC (physical association; GCLC dna). chromatin immunoprecipitation assay, monocyte, peripheral blood, PMID 19374776
- EGR1 interacts with GDF5 (physical association; GDF5 dna). chromatin immunoprecipitation assay, prostate cancer cell line, PMID 19032775
- EGR1 interacts with GGPS1 (physical association; GGPS1 dna). chromatin immunoprecipitation assay, prostate cancer cell line, PMID 19032775
- EGR1 interacts with GLI2 (physical association; GLI2 dna). chromatin immunoprecipitation assay, prostate cancer cell line, PMID 19032775
- EGR1 interacts with GLT25D2 (physical association; GLT25D2 dna). chromatin immunoprecipitation assay, prostate cancer cell line, PMID 19032775
- EGR1 interacts with GLUL (physical association; GLUL dna). chromatin immunoprecipitation assay, prostate cancer cell line, PMID 19032775
- EGR1 interacts with GMPS (physical association; GMPS dna). chromatin immunoprecipitation assay, prostate cancer cell line, PMID 19032775
- EGR1 interacts with GNG5 (physical association; GNG5 dna). chromatin immunoprecipitation assay, prostate cancer cell line, PMID 19032775
- EGR1 interacts with GOLPH3L (physical association; GOLPH3L dna). chromatin immunoprecipitation assay, prostate cancer cell line, PMID 19032775
- EGR1 interacts with GPN3 (physical association; GPN3 dna). chromatin immunoprecipitation array, prostate cancer cell line, PMID 19032775
- EGR1 interacts with GPR63 (physical association; GPR63 dna). chromatin immunoprecipitation assay, prostate cancer cell line, PMID 19032775
- EGR1 interacts with GRB2 (physical association; GRB2 dna). chromatin immunoprecipitation array, monocyte, peripheral blood, PMID 19374776
- EGR1 interacts with GSTA3 (physical association; GSTA3 dna). chromatin immunoprecipitation assay, prostate cancer cell line, PMID 19032775
- EGR1 interacts with GUK1 (physical association; GUK1 dna). chromatin immunoprecipitation assay, monocyte, peripheral blood, PMID 19374776
- EGR1 interacts with GYS1 (physical association; GYS1 dna). chromatin immunoprecipitation assay, prostate cancer cell line, PMID 19032775
- EGR1 interacts with H3F3A (physical association; H3F3A dna). chromatin immunoprecipitation assay, prostate cancer cell line, PMID 19032775
- EGR1 interacts with HAS1 (physical association; HAS1 dna). chromatin immunoprecipitation assay, prostate cancer cell line, PMID 19032775
- EGR1 interacts with HAX1 (physical association; HAX1 dna). chromatin immunoprecipitation array, monocyte, peripheral blood, PMID 19374776
- EGR1 interacts with HDAC1 (physical association; HDAC1 dna). chromatin immunoprecipitation array, monocyte, peripheral blood, PMID 19374776
- EGR1 interacts with HDAC2 (physical association; HDAC2 dna). chromatin immunoprecipitation array, monocyte, peripheral blood, PMID 19374776
- EGR1 interacts with HECTD3 (physical association; HECTD3 dna). chromatin immunoprecipitation assay, prostate cancer cell line, PMID 19032775
- EGR1 interacts with HHEX (physical association; HHEX dna). chromatin immunoprecipitation array, monocyte, peripheral blood, PMID 19374776
- EGR1 interacts with HK1 (physical association; HK1 dna). chromatin immunoprecipitation assay, prostate cancer cell line, PMID 19032775
- EGR1 interacts with HLX (physical association; HLX dna). chromatin immunoprecipitation assay, prostate cancer cell line, PMID 19032775
- EGR1 interacts with HMMR (physical association; HMMR dna). chromatin immunoprecipitation array, monocyte, peripheral blood, PMID 19374776
- EGR1 interacts with HNRNPK (physical association; HNRNPK dna). chromatin immunoprecipitation assay, monocyte, peripheral blood, PMID 19374776
- EGR1 interacts with HOXB4 (physical association; HOXB4 dna). chromatin immunoprecipitation assay, lymphocyte, chronic myeloid leukemia cell line, PMID 20690147
- EGR1 interacts with IDS (physical association; IDS dna). chromatin immunoprecipitation assay, monocyte, peripheral blood, PMID 19374776
- EGR1 interacts with IFNGR1 (physical association; IFNGR1 dna). chromatin immunoprecipitation assay, monocyte, peripheral blood, PMID 19374776
- EGR1 interacts with IGSF8 (physical association; IGSF8 dna). chromatin immunoprecipitation assay, lymphocyte, chronic myeloid leukemia cell line, PMID 20690147
- EGR1 interacts with IL11RA (physical association; IL11RA dna). chromatin immunoprecipitation assay, prostate cancer cell line, PMID 19032775
- EGR1 interacts with IL18R1 (physical association; IL18R1 dna). chromatin immunoprecipitation assay, prostate cancer cell line, PMID 19032775
- EGR1 interacts with IL1A (physical association; IL1A dna). chromatin immunoprecipitation assay, prostate cancer cell line, PMID 19032775
- EGR1 interacts with IL1R1 (physical association; IL1R1 dna). chromatin immunoprecipitation assay, prostate cancer cell line, PMID 19032775
- EGR1 interacts with ITM2C (physical association; ITM2C dna). chromatin immunoprecipitation assay, prostate cancer cell line, PMID 19032775
- EGR1 interacts with IVNS1ABP (physical association; IVNS1ABP dna). chromatin immunoprecipitation assay, prostate cancer cell line, PMID 19032775
- EGR1 interacts with JUN (physical association; JUN dna). chromatin immunoprecipitation array, monocyte, peripheral blood, PMID 19374776
- EGR1 interacts with JUP (physical association; JUP dna). chromatin immunoprecipitation assay, monocyte, peripheral blood, PMID 19374776
- EGR1 interacts with KATNA1 (physical association; KATNA1 dna). chromatin immunoprecipitation assay, prostate cancer cell line, PMID 19032775
- EGR1 interacts with KCNK2 (physical association; KCNK2 dna). chromatin immunoprecipitation assay, prostate cancer cell line, PMID 19032775
- EGR1 interacts with KDM3A (physical association; KDM3A dna). chromatin immunoprecipitation assay, monocyte, peripheral blood, PMID 19374776
- EGR1 interacts with KIF2C (physical association; KIF2C dna). chromatin immunoprecipitation assay, monocyte, peripheral blood, PMID 19374776
- EGR1 interacts with KIF5C (physical association; KIF5C dna). chromatin immunoprecipitation assay, prostate cancer cell line, PMID 19032775
- EGR1 interacts with KIR2DL3 (physical association; KIR2DL3 dna). chromatin immunoprecipitation assay, prostate cancer cell line, PMID 19032775
- EGR1 interacts with KITLG (physical association; KITLG dna). chromatin immunoprecipitation array, monocyte, peripheral blood, PMID 19374776
- EGR1 interacts with KLF4 (physical association; KLF4 dna). chromatin immunoprecipitation assay, lymphocyte, chronic myeloid leukemia cell line, PMID 20690147
- EGR1 interacts with KMT2B (physical association; KMT2B dna). chromatin immunoprecipitation array, monocyte, peripheral blood, PMID 19374776
- EGR1 interacts with KRT14 (physical association; KRT14 dna). chromatin immunoprecipitation assay, prostate cancer cell line, PMID 19032775
- EGR1 interacts with KRT16 (physical association; KRT16 dna). chromatin immunoprecipitation assay, prostate cancer cell line, PMID 19032775
- EGR1 interacts with L3MBTL1 (physical association; L3MBTL1 dna). chromatin immunoprecipitation array, monocyte, peripheral blood, PMID 19374776
- EGR1 interacts with LDOC1 (physical association; LDOC1 dna). chromatin immunoprecipitation assay, prostate cancer cell line, PMID 19032775
- EGR1 interacts with LIG1 (physical association; LIG1 dna). chromatin immunoprecipitation assay, monocyte, peripheral blood, PMID 19374776
- EGR1 interacts with LPAR3 (physical association; LPAR3 dna). chromatin immunoprecipitation assay, prostate cancer cell line, PMID 19032775
- EGR1 interacts with LPXN (physical association; LPXN dna). chromatin immunoprecipitation assay, prostate cancer cell line, PMID 19032775
- EGR1 interacts with LRP2 (physical association; LRP2 dna). chromatin immunoprecipitation assay, prostate cancer cell line, PMID 19032775
- EGR1 interacts with MAP2 (physical association; MAP2 dna). chromatin immunoprecipitation assay, prostate cancer cell line, PMID 19032775
- EGR1 interacts with MAP3K7 (physical association; MAP3K7 dna). chromatin immunoprecipitation assay, prostate cancer cell line, PMID 19032775
- EGR1 interacts with MAP3K8 (physical association; MAP3K8 dna). chromatin immunoprecipitation array, monocyte, peripheral blood, PMID 19374776
- EGR1 interacts with MAP7 (physical association; MAP7 dna). chromatin immunoprecipitation assay, prostate cancer cell line, PMID 19032775
- EGR1 interacts with MCM6 (physical association; MCM6 dna). chromatin immunoprecipitation assay, monocyte, peripheral blood, PMID 19374776
- EGR1 interacts with MEF2D (physical association; MEF2D dna). chromatin immunoprecipitation assay, lymphocyte, chronic myeloid leukemia cell line, PMID 20690147
- EGR1 interacts with MIIP (physical association; MIIP dna). chromatin immunoprecipitation assay, monocyte, peripheral blood, PMID 19374776
- EGR1 interacts with MIR124-3 (physical association; MIR124-3 dna). chromatin immunoprecipitation assay, lymphocyte, chronic myeloid leukemia cell line, PMID 20811575
- EGR1 interacts with MIR125A (physical association; MIR125A dna). chromatin immunoprecipitation assay, lymphocyte, chronic myeloid leukemia cell line, PMID 20811575
- EGR1 interacts with MIR130B (physical association; MIR130B dna). chromatin immunoprecipitation assay, lymphocyte, chronic myeloid leukemia cell line, PMID 20811575
- EGR1 interacts with MIR135B (physical association; MIR135B dna). chromatin immunoprecipitation assay, lymphocyte, chronic myeloid leukemia cell line, PMID 20811575; chromatin immunoprecipitation assay, lymphocyte, chronic myeloid leukemia cell line, PMID 20690147
- EGR1 interacts with MIR141 (physical association; MIR141 dna). chromatin immunoprecipitation assay, lymphocyte, chronic myeloid leukemia cell line, PMID 20811575
- EGR1 interacts with MIR146B (physical association; MIR146B dna). chromatin immunoprecipitation assay, lymphocyte, chronic myeloid leukemia cell line, PMID 20811575
- EGR1 interacts with MIR148A (physical association; MIR148A dna). chromatin immunoprecipitation assay, lymphocyte, chronic myeloid leukemia cell line, PMID 20811575
- EGR1 interacts with MIR149 (physical association; MIR149 dna). chromatin immunoprecipitation assay, lymphocyte, chronic myeloid leukemia cell line, PMID 20811575
- EGR1 interacts with MIR152 (physical association; MIR152 dna). chromatin immunoprecipitation assay, lymphocyte, chronic myeloid leukemia cell line, PMID 20811575
- EGR1 interacts with MIR183 (physical association; MIR183 rna). chromatin immunoprecipitation assay, lymphocyte, chronic myeloid leukemia cell line, PMID 20811575
- EGR1 interacts with MIR183 (transcriptional regulation; MIR183 rna). enzymatic study, epithelial cell, embryonic kidney cell line, PMID 21189327
- EGR1 interacts with MIR185 (physical association; MIR185 dna). chromatin immunoprecipitation assay, lymphocyte, chronic myeloid leukemia cell line, PMID 20811575
- EGR1 interacts with MIR191 (physical association; MIR191 dna). chromatin immunoprecipitation assay, lymphocyte, chronic myeloid leukemia cell line, PMID 20811575
- EGR1 interacts with MIR199B (physical association; MIR199B dna). chromatin immunoprecipitation assay, lymphocyte, chronic myeloid leukemia cell line, PMID 20811575
- EGR1 interacts with MIR200B (physical association; MIR200B dna). chromatin immunoprecipitation assay, lymphocyte, chronic myeloid leukemia cell line, PMID 20811575
- EGR1 interacts with MIR219-2 (physical association; MIR219-2 dna). chromatin immunoprecipitation assay, lymphocyte, chronic myeloid leukemia cell line, PMID 20811575
- EGR1 interacts with MIR23A (physical association; MIR23A dna). chromatin immunoprecipitation assay, lymphocyte, chronic myeloid leukemia cell line, PMID 20811575
- EGR1 interacts with MIR23B (physical association; MIR23B dna). chromatin immunoprecipitation assay, lymphocyte, chronic myeloid leukemia cell line, PMID 20811575
- EGR1 interacts with MIR25 (physical association; MIR25 dna). chromatin immunoprecipitation assay, lymphocyte, chronic myeloid leukemia cell line, PMID 20811575
- EGR1 interacts with MIR27A (physical association; MIR27A dna). chromatin immunoprecipitation assay, lymphocyte, chronic myeloid leukemia cell line, PMID 20811575
- EGR1 interacts with MIR301B (physical association; MIR301B dna). chromatin immunoprecipitation assay, lymphocyte, chronic myeloid leukemia cell line, PMID 20811575
- EGR1 interacts with MIR30E (physical association; MIR30E dna). chromatin immunoprecipitation assay, lymphocyte, chronic myeloid leukemia cell line, PMID 20811575
- EGR1 interacts with MIR32 (physical association; MIR32 dna). chromatin immunoprecipitation assay, lymphocyte, chronic myeloid leukemia cell line, PMID 20811575
- EGR1 interacts with MIR326 (physical association; MIR326 dna). chromatin immunoprecipitation assay, lymphocyte, chronic myeloid leukemia cell line, PMID 20811575
- EGR1 interacts with MIR335 (physical association; MIR335 dna). chromatin immunoprecipitation assay, lymphocyte, chronic myeloid leukemia cell line, PMID 20811575
- EGR1 interacts with MIR425 (physical association; MIR425 dna). chromatin immunoprecipitation assay, lymphocyte, chronic myeloid leukemia cell line, PMID 20811575
- EGR1 interacts with MIR455 (physical association; MIR455 dna). chromatin immunoprecipitation assay, lymphocyte, chronic myeloid leukemia cell line, PMID 20811575
- EGR1 interacts with MIR596 (physical association; MIR596 dna). chromatin immunoprecipitation assay, lymphocyte, chronic myeloid leukemia cell line, PMID 20811575
- EGR1 interacts with MIR642A (physical association; MIR642A dna). chromatin immunoprecipitation assay, lymphocyte, chronic myeloid leukemia cell line, PMID 20811575
- EGR1 interacts with MIR95 (physical association; MIR95 dna). chromatin immunoprecipitation assay, lymphocyte, chronic myeloid leukemia cell line, PMID 20811575
- EGR1 interacts with MIR96 (physical association; MIR96 dna). chromatin immunoprecipitation assay, lymphocyte, chronic myeloid leukemia cell line, PMID 20811575
- EGR1 interacts with MIR99B (physical association; MIR99B dna). chromatin immunoprecipitation assay, lymphocyte, chronic myeloid leukemia cell line, PMID 20811575
- EGR1 interacts with MLLT10 (physical association; MLLT10 dna). chromatin immunoprecipitation assay, lymphocyte, chronic myeloid leukemia cell line, PMID 20690147
- EGR1 interacts with MLLT11 (physical association; MLLT11 dna). chromatin immunoprecipitation array, monocyte, peripheral blood, PMID 19374776
- EGR1 interacts with MMP9 (physical association; MMP9 dna). chromatin immunoprecipitation assay, prostate cancer cell line, PMID 19032775
- EGR1 interacts with MTAP (physical association; MTAP dna). chromatin immunoprecipitation assay, prostate cancer cell line, PMID 19032775
- EGR1 interacts with MUT (physical association; MUT dna). chromatin immunoprecipitation assay, prostate cancer cell line, PMID 19032775
- EGR1 interacts with MYADM (physical association; MYADM dna). chromatin immunoprecipitation array, monocyte, peripheral blood, PMID 19374776
- EGR1 interacts with MYB (physical association; MYB dna). chromatin immunoprecipitation assay, lymphocyte, chronic myeloid leukemia cell line, PMID 20690147
- EGR1 interacts with MYLIP (physical association; MYLIP dna). chromatin immunoprecipitation assay, lymphocyte, chronic myeloid leukemia cell line, PMID 20690147
- EGR1 interacts with MYOC (physical association; MYOC dna). chromatin immunoprecipitation assay, prostate cancer cell line, PMID 19032775
- EGR1 interacts with NAB1 (physical association; NAB1 dna). chromatin immunoprecipitation assay, monocyte, peripheral blood, PMID 19374776
- EGR1 interacts with NASP (physical association; NASP dna). chromatin immunoprecipitation assay, monocyte, peripheral blood, PMID 19374776
- EGR1 interacts with NFATC2 (physical association; EGR1 dna). anti bait coimmunoprecipitation, T cell, T-lymphocyte cell line, PMID 19915002; pull down, PMID 12560487
- EGR1 interacts with NFIL3 (physical association; NFIL3 dna). chromatin immunoprecipitation assay, lymphocyte, chronic myeloid leukemia cell line, PMID 20690147
- EGR1 interacts with NFYA (physical association; NFYA dna). chromatin immunoprecipitation assay, monocyte, peripheral blood, PMID 19374776
- EGR1 interacts with NME1 (physical association; NME1 dna). chromatin immunoprecipitation assay, prostate cancer cell line, PMID 19032775
- EGR1 interacts with NME2 (physical association; NME2 dna). chromatin immunoprecipitation assay, prostate cancer cell line, PMID 19032775
- EGR1 interacts with NOLC1 (physical association; NOLC1 dna). chromatin immunoprecipitation assay, monocyte, peripheral blood, PMID 19374776
- EGR1 interacts with NOS1 (physical association; NOS1 dna). chromatin immunoprecipitation assay, prostate cancer cell line, PMID 19032775
- EGR1 interacts with NOSIP (physical association; NOSIP dna). chromatin immunoprecipitation assay, prostate cancer cell line, PMID 19032775
- EGR1 interacts with NPM1 (physical association; NPM1 dna). chromatin immunoprecipitation array, monocyte, peripheral blood, PMID 19374776